Caption: Asymmetry in the circuitry for ON versus OFF S cone-based opponency in the primate retina. A: left panel plots spatial tuning (response amplitude as a function of spatial frequency) of S ON and L+M OFF responses from a macaque blue ON small bistratified ganglion cell. Overlap of the spatial tuning plots shows the spatially coextensive S ON and L+M OFF fields. Gaussian fits to the data are illustrated by the inset profiles with Gaussian radii indicated. Right panel: top, spike discharge to sine-modulated S versus L+M stimuli. Bottom, L+M response is preserved after attenuation of the ON pathway and inhibitory transmission. B: circuitry for the small bistratified cell. S ON and L+M OFF responses arise from parallel ON and OFF pathway excitatory inputs to the bistratified ganglion cell dendritic tree. ON and OFF L+M surrounds arising from H1 and H2 cell feedback to cones appear to largely cancel at the ganglion cell level. C: in contrast to the small bistratified cell, the S OFF pathway originates in the midget circuit with a private-line OFF midget bipolar cell connected to each S cone in central retina and an L+M ON surround provided by H2 horizontal cell feedback to S cones. D: in the retinal periphery, OFF ganglion midget cells receive convergent input from S, L, and M cones, eliciting a weaker S cone contribution to the receptive field and more complex chromatic tuning (see text for discussion and references).
Paper: Diverse Cell Types, Circuits, and Mechanisms for Color Vision in the Vertebrate Retina. Wallace B. Thoreson, et al. Physiol Rev. 2019 Jul 1;99(3):1527-1573. PMC6689740, F10
Pathway figure: Asymmetry in the circuitry for ON versus OFF S cone-based opponency in the primate retina
